Organism: Mus musculus

Ligands in cell-cell communication lists:
1. Efna5 (Ephrin-A5): listed by Ding 2016
2. Efnb1 (Ephrin-B1): listed by Ding 2016

Receptor: Src
Protein name: Proto-oncogene tyrosine-protein kinase Src